A drug

## Properties
* Formula: C18H15Cl3N2O
* Exact mass: 380.0250
* Mol weight: 381.68

## Efficacy
* Antifungal, Ergosterol biosynthesis inhibitor

## Targets
* sterol 14alpha-demethylase

## Pathways of the targets
* Steroid biosynthesis (ko00100)

## Interactions
* Drug interaction

## Class
* Antifungal
* DG01883  Imidazole antifungal

Name of this drug: Econazole (USAN/INN)
KEGG drug D03936

## Classification
* Anatomical Therapeutic Chemical (ATC) classification > D DERMATOLOGICALS > D01 ANTIFUNGALS FOR DERMATOLOGICAL USE > D01A ANTIFUNGALS FOR TOPICAL USE > D01AC Imidazole and triazole derivatives > D01AC03 Econazole
* Anatomical Therapeutic Chemical (ATC) classification > G GENITO URINARY SYSTEM AND SEX HORMONES > G01 GYNECOLOGICAL ANTIINFECTIVES AND ANTISEPTICS > G01A ANTIINFECTIVES AND ANTISEPTICS, EXCL. COMBINATIONS WITH CORTICOSTEROIDS > G01AF Imidazole derivatives > G01AF05 Econazole
* Risk category of Japanese OTC drugs > Second-class OTC drugs > Inorganic and organic chemicals > Econazole
* Drug groups > Antifungal > DG01883  Imidazole antifungal > DG00363  Econazole
* Antimicrobials > Antifungals > Ergosterol biosynthesis inhibitor > Imidazole

## Comment
* Imidazole derivative
* Same as: C08068
* ATC code: D01AC03 G01AF05
* Chemical structure group: DG00363
* Product (DG00363): D00881<US>

## Cross-references
* CAS: 27220-47-9
* PubChem: 47205924
* LigandBox: D03936
* NIKKAJI: J10.724G
